Murein Biosynthesis in Shigella dysenteriae Sd197
Subsystem of iSDY_1059, a genome-scale metabolic model of Shigella dysenteriae Sd197. It holds 15 reactions and 9 genes.

reaction | equation | compartment | EC | gene rule | PMID
Murein polymerizing transglycosylase | 2 Undecaprenyl-diphospho-N-acetylmuramoyl-(N-acetylglucosamine)-L-ala-D-glu-meso-2,6-diaminopimeloyl-D-ala-D-ala [cytosol] → 2 H+ [cytosol] + Two linked disacharide pentapeptide murein units (uncrosslinked, middle of chain) [periplasm] + 2 Undecaprenyl diphosphate [cytosol] | several | - | (mrcA and mviN) or (mrcB and mviN) | -
Murein crosslinking transpeptidase 1A:(A2pm->D-ala) (periplasm) | Two linked disacharide pentapeptide murein units (uncrosslinked, middle of chain) → D-Alanine + Two disacharide linked murein units, pentapeptide crosslinked tetrapeptide (A2pm->D-ala) (middle of chain) | periplasm | - | ftsI or mrdA or mrcB or mrcA | -
Murein D,D-carboxypeptidase (murein5px4p) (periplasm) | H2O + Two disacharide linked murein units, pentapeptide crosslinked tetrapeptide (A2pm->D-ala) (middle of chain) → D-Alanine + Two disacharide linked murein units, tetrapeptide corsslinked tetrapeptide (A2pm->D-ala) (middle of chain) | periplasm | 3.4.16.4 | dacA or dacB or dacC or dacD | -
Murein L,D-carboxypeptidase (murein5px4p) (periplasm) | H2O + Two disacharide linked murein units, pentapeptide crosslinked tetrapeptide (A2pm->D-ala) (middle of chain) → D-Alanyl-D-alanine + Two disacharide linked murein units, tripeptide crosslinked tetrapeptide (A2pm->D-ala) (middle of chain) | periplasm | 3.4.17.13 | - | -
Murein crosslinking transpeptidase 1B:(A2pm->A2pm) (periplasm) | Two linked disacharide pentapeptide murein units (uncrosslinked, middle of chain) → D-Alanyl-D-alanine + Two disacharide linked murein units, pentapeptide corsslinked tripeptide (A2pm->A2pm) (middle of chain) | periplasm | - | mrcB or mrcA | -
Murein L,D-carboxypeptidase (murein5px3p) (periplasm) | H2O + Two disacharide linked murein units, pentapeptide corsslinked tripeptide (A2pm->A2pm) (middle of chain) → D-Alanyl-D-alanine + Two disacharide linked murein units, tripeptide crosslinked tripeptide (A2pm->A2pm) (middle of chain) | periplasm | 3.4.17.13 | - | -
Murein D,D-carboxypeptidase (murein5p5p) (periplasm) | H2O + Two linked disacharide pentapeptide murein units (uncrosslinked, middle of chain) → D-Alanine + Two linked disacharide pentapeptide and tetrapeptide murein units (uncrosslinked, middle of chain) | periplasm | 3.4.16.4 | dacA or dacB or dacC or dacD | -
Murein D,D-carboxypeptidase (murein5p4p) (periplasm) | H2O + Two linked disacharide pentapeptide and tetrapeptide murein units (uncrosslinked, middle of chain) → D-Alanine + Two linked disacharide tetrapeptide murein units (uncrosslinked, middle of chain) | periplasm | 3.4.16.4 | dacA or dacB or dacC or dacD | -
Murein L,D-carboxypeptidase (murein4p4p) (periplasm) | H2O + Two linked disacharide tetrapeptide murein units (uncrosslinked, middle of chain) → D-Alanine + Two linked disacharide tetrapeptide and tripeptide murein units (uncrosslinked, middle of chain) | periplasm | 3.4.17.13 | - | -
Murein L,D-carboxypeptidase (murein4p3p) (periplasm) | H2O + Two linked disacharide tetrapeptide and tripeptide murein units (uncrosslinked, middle of chain) → D-Alanine + Two linked disacharide tripeptide murein units (uncrosslinked, middle of chain) | periplasm | 3.4.17.13 | - | -
Murein L,D-carboxypeptidase (murein5p5p) (periplasm) | H2O + Two linked disacharide pentapeptide murein units (uncrosslinked, middle of chain) → D-Alanyl-D-alanine + Two linked disacharide pentapeptide and tripeptide murein units (uncrosslinked, middle of chain) | periplasm | 3.4.17.13 | - | -
Murein D,D-carboxypeptidase (murein5p3p) (periplasm) | H2O + Two linked disacharide pentapeptide and tripeptide murein units (uncrosslinked, middle of chain) → D-Alanine + Two linked disacharide tetrapeptide and tripeptide murein units (uncrosslinked, middle of chain) | periplasm | 3.4.16.4 | dacA or dacB or dacC or dacD | -
Murein polymerizing transglycosylase 2 (three linked units) | Two linked disacharide pentapeptide murein units (uncrosslinked, middle of chain) [periplasm] + Undecaprenyl-diphospho-N-acetylmuramoyl-(N-acetylglucosamine)-L-ala-D-glu-meso-2,6-diaminopimeloyl-D-ala-D-ala [cytosol] → H+ [cytosol] + Three linked disacharide pentapeptide murein units (uncrosslinked, middle of chain) [periplasm] + Undecaprenyl diphosphate [cytosol] | several | - | (mrcA and mviN) or (mrcB and mviN) | -
Murein crosslinking transpeptidase 1A:(A2pm->D-ala) (periplasm) | Three linked disacharide pentapeptide murein units (uncrosslinked, middle of chain) → 2 D-Alanine + Three disacharide linked murein units (pentapeptide crosslinked tetrapeptide (A2pm->D-ala) tetrapeptide corsslinked tetrapeptide (A2pm->D-ala)) (middle of chain) | periplasm | - | ftsI or mrdA or mrcA or mrcB | -
Murein D,D-carboxypeptidase (murein5px4px4p) (periplasm) | H2O + Three disacharide linked murein units (pentapeptide crosslinked tetrapeptide (A2pm->D-ala) tetrapeptide corsslinked tetrapeptide (A2pm->D-ala)) (middle of chain) → D-Alanine + Three disacharide linked murein units (tetrapeptide crosslinked tetrapeptide (A2pm->D-ala) & tetrapeptide corsslinked tetrapeptide (A2pm->D-ala)) (middle of chain) | periplasm | 3.4.16.4 | dacA or dacB or dacC or dacD | -

Genes: ftsI, mrdA, mrcB, mrcA, dacA, dacB, dacC, dacD, mviN